# CCL2 (MCP-1 / GDCF)
Organism: Homo sapiens

Receptors in cell-cell communication lists:
1. CCR2 (C-C chemokine receptor type 2): listed by Kirouac 2010